MNXR201146: reaction in the MetaNetX namespace

Reaction: O-phospho-L-seryl-[protein] + alpha-D-glucose 1-phosphate = L-seryl-[protein] + alpha-D-glucose 1,6-bisphosphate
Not balanced or not checked.

The same reaction in each source database:
- Rhea 68748: O-phospho-L-seryl-[protein] + alpha-D-glucose 1-phosphate = alpha-D-glucose 1,6-bisphosphate + L-seryl-[protein]
